An enzyme

[Reaction]
  a UDP-2-N,3-O-bis[(3R)-3-hydroxyacyl]-alpha-D-glucosamine + a lipid X = UDP + a lipid A disaccharide

[Reactions in KEGG]
  UDP-2,3-bis(3-hydroxytetradecanoyl)glucosamine + Lipid X <=> UDP + Lipid A disaccharide (R04606)

[Substrates]
  UDP-2-N,3-O-bis[(3R)-3-hydroxyacyl]-alpha-D-glucosamine; lipid X

[Products]
  UDP; lipid A disaccharide

[Pathways]
  Lipopolysaccharide biosynthesis (map00540)
  Metabolic pathways (map01100)

The enzyme described above: lipid-A-disaccharide synthase
EC 2.4.1.182
Class: Transferases > Glycosyltransferases > Hexosyltransferases
Systematic name: UDP-2-N,3-O-bis[(3R)-3-hydroxyacyl]-alpha-D-glucosamine:2-N,3-O-bis[(3R)-3-hydroxyacyl]-alpha-D-glucosamine 1-phosphate 2-N,3-O-bis[(3R)-3-hydroxyacyl]-alpha-D-glucosaminyltransferase
Also called: lpxB (gene name); UDP-2,3-bis(3-hydroxytetradecanoyl)glucosamine:2,3-bis-(3-hydroxytetradecanoyl)-beta-D-glucosaminyl-1-phosphate 2,3-bis(3-hydroxytetradecanoyl)-glucosaminyltransferase (incorrect)

[Comment]
  Involved with EC 2.3.1.129 (acyl-[acyl-carrier-protein]---UDP-N-acetylglucosamine O-acyltransferase) and EC 2.7.1.130 (tetraacyldisaccharide 4'-kinase) in the biosynthesis of the phosphorylated glycolipid, lipid A, in the outer membrane of Gram-negative bacteria.

[Orthologs]
  lipid-A-disaccharide synthase (lpxB, K00748): Arabidopsis LpxB; E. coli lpxB

[History]
  EC 2.4.1.182 created 1990, modified 2021

[References]
  Ray BL et al. The biosynthesis of gram-negative endotoxin. Formation of lipid A disaccharides from monosaccharide precursors in extracts of Escherichia coli. J Biol Chem 259:4852-9 (1984) PMID:6370995
  Crowell DN et al. Nucleotide sequence of the Escherichia coli gene for lipid A disaccharide synthase. J Bacteriol 169:5727-34 (1987) PMID:2824445
  Metzger LE 4th and Raetz CR. Purification and characterization of the lipid A disaccharide synthase (LpxB) from Escherichia coli, a peripheral membrane protein. Biochemistry 48:11559-71 (2009) PMID:19883124
  Bohl TE et al. Crystal structure of lipid A disaccharide synthase LpxB from Escherichia coli. Nat Commun 9:377 (2018) PMID:29371662
